EC 3.4.14.5: dipeptidyl-peptidase IV (BRENDA) (part 8 of 33)
Reaction: release of an N-terminal dipeptide, Xaa-Yaa-/-Zaa-, from a polypeptide, preferentially when Yaa is Pro, provided Zaa is neither Pro nor hydroxyproline
Inhibitors (-) in Homo sapiens: (R)-[4-[[2-[3-amino-4-(2,4,5-trifluorophenyl)butyryl]-3,4-dihydro-2H-pyrazole-3-carbonyl]amino]phenoxy]-(S)-isopropyl acetic acid [Jun 2008]; (R)-[4-[[2-[3-amino-4-(2,4,5-trifluorophenyl)butyryl]-3,4-dihydro-2H-pyrazole-3-carbonyl]amino]phenoxy]-(S)-isopropyl acetic acid ethyl ester [Jun 2008]; (R)-[4-[[2-[3-amino-4-(2,4,5-trifluorophenyl)butyryl]-3,4-dihydro-2H-pyrazole-3-carbonyl]amino]phenoxy]acetic acid [Jun 2008]; (R)-[4-[[2-[3-amino-4-(2,4,5-trifluorophenyl)butyryl]-3,4-dihydro-2H-pyrazole-3-carbonyl]amino]phenoxy]acetic acid ethyl ester [Jun 2008]; 3-but-2-ynyl-5-methyl-2-piperazin-1-yl-3,5-dihydro-4H-imidazo[4,5-d]pyridazin-4-one tosylate (selective and competitive dipeptidyl peptidase-IV inhibitor) [Yasuda 2006]; 4-nitrobenzyl[(5S)-5-amino-6-oxo-6-(1-pyrrolidinyl)hexyl]carbamate [Yasuda 2006, Yamazaki 2006]; Val-pyrrolidide [Yasuda 2006]; nateglinide (prevents the degradation of glucagon-like peptide-1 in a time and concentration-dependent manner) [Duffy 2007b]; sitagliptin (sitagliptin is one-daily, orally active, potent and selective DPP-4 inhibitor, which reduces both fasting and postprandial glucose levels and improves summary measures of beta-cell function to produce clinically meaningful reductions in HbA1c concentrations. Efficiacy as both a monotherapy and in combination with merformin or pioglitazone, without causing weight gain) [Deacon 2007]; ABT-279 [McIntosh 2008, Gupta 2009a, Pei 2008]; ABT-341 [McIntosh 2008, Pei 2008]; alogliptin [McIntosh 2008, Gwaltney 2008, Gallwitz 2008, Thomas 2008, Nordhoff 2009b]; ALS 2-0426 [McIntosh 2008]; BI 1356 [McIntosh 2008]; denagliptin [McIntosh 2008, Pei 2008]; GRC8200 [McIntosh 2008]; PHX 1149 [McIntosh 2008]; R1438 [McIntosh 2008]; SSR-162369 [McIntosh 2008]; TA-6666 [McIntosh 2008]; TS-021 [McIntosh 2008, Gupta 2009a]; vildagliptin (twelve-week monotherapy with the DPP-4 inhibitor vildagliptin improves glycemic control in subjects with type 2 diabetes) [Pratley 2006]; DPP-IV inhibitors suppress the degradation of a variety of bioactive peptides, including GLP-1 [Hinnen 2006]; vildagliptin (suppresses endogenous glucose production and enhances islet function after single-dose administration in type 2 diabetic patients) [Balas 2007]; sitagliptin (does not alter the single-dose pharmacokinetics of rosiglitazone in healthy subjects) [Mistry 2007]; saxagliptin (the oral dipeptidyl peptidase 4 inhibitor is efficious both alone and in association with other oral anti-diabetic agents and may be administered in a single daily dose, the inhibitor has low risk of hypoglycemia and does not affect body weight) [Crepaldi 2007]
Inhibitors (-) in Homo sapiens: sitagliptin (the oral dipeptidyl peptidase 4 inhibitor is efficious both alone and in association with other oral anti-diabetic agents and may be administered in a single daily dose, the inhibitor has low risk of hypoglycemia and does not affect body weight) [Crepaldi 2007]; vildagliptin (the oral dipeptidyl peptidase 4 inhibitor is efficious both alone and in association with other oral anti-diabetic agents and may be administered in a single daily dose, the inhibitor has low risk of hypoglycemia and does not affect body weight) [Crepaldi 2007]; Lys[Z(NO2)]-pyrrolidide (the dipeptidyl peptidase IV inhibitor suppresses proliferation, enhances terminal differentiation and slightly decreases total neutral lipid production in sebocytes) [Thielitz 2007]; Lys[Z(NO2)]-thiazolidide (the dipeptidyl peptidase IV inhibitor suppresses proliferation, enhances terminal differentiation and slightly decreases total neutral lipid production in sebocytes) [Thielitz 2007]; 1-[3-[2-[2-cyano-(S)-pyrrolidin-1-yl]-2-oxoethylamino]-1-oxopropyl]-4-[benzothiazol-2-yl]piperazine [Tsu 2006]; (2-(4-((2-(2S,5R)-2-cyano-5-ethynyl-1-pyrrolidinyl)-2-oxoethyl)amino)-4-methyl-1-piperidinyl)-4-pyridine carboxylic acid (i. e. ABT-279, a very potent, selective, effective, and well-tolerated inhibitor useful for the treatment of diabetes) [Madar 2006]; (2R,5S)-1-[N-[1-(5-cyanopyridin-2-yl)-4-methylpiperidin-4-yl]glycyl]pyrrolidine-2,5-dicarbonitrile [Madar 2006]; (2S)-1-[(1-adamantylamino)acetyl]pyrrolidine-2-carbonitrile [Madar 2006]; (2S)-1-[(2R)-2-amino-2-cyclopentylacetyl]pyrrolidine-2-carbonitrile [Madar 2006]; (2S)-1-[(cyclopentylamino)acetyl]pyrrolidine-2-carbonitrile [Madar 2006]; (2S)-1-[(tert-butylamino)acetyl]pyrrolidine-2-carbonitrile [Madar 2006]; (2S,5R)-1-[(2R)-2-amino-2-cyclohexylacetyl]-5-ethynylpyrrolidine-2-carbonitrile [Madar 2006]; (2S,5R)-1-[(2R)-2-amino-2-cyclopentylacetyl]-5-ethynylpyrrolidine-2-carbonitrile [Madar 2006]; (2S,5R)-1-[(2R)-2-amino-2-cyclopentylacetyl]-5-methylpyrrolidine-2-carbonitrile [Madar 2006]; (2S,5R)-1-[(2R)-2-amino-2-cyclopentylacetyl]-5-prop-1-yn-1-ylpyrrolidine-2-carbonitrile [Madar 2006]; (2S,5R)-1-[(2R)-2-amino-2-cyclopentylacetyl]-5-vinylpyrrolidine-2-carbonitrile [Madar 2006]; (2S,5R)-1-[(2R)-2-amino-4-methylpentanoyl]-5-ethynylpyrrolidine-2-carbonitrile [Madar 2006]; (2S,5R)-1-[(2R)-2-amino-4-methylpentanoyl]-5-methylpyrrolidine-2-carbonitrile [Madar 2006]; (2S,5R)-1-[(cyclohexylamino)acetyl]-5-ethynylpyrrolidine-2-carbonitrile [Madar 2006]
Inhibitors (-) in Homo sapiens: (2S,5R)-1-[(cyclopentylamino)acetyl]-5-ethynylpyrrolidine-2-carbonitrile [Madar 2006]; (2S,5R)-1-[(cyclopentylamino)acetyl]-5-prop-1-yn-1-ylpyrrolidine-2-carbonitrile [Madar 2006]; (2S,5R)-1-[(tert-butylamino)acetyl]-5-ethynylpyrrolidine-2-carbonitrile [Madar 2006]; (2S,5R)-1-[N-(3-hydroxytricyclo[3.3.1.13,7]dec-1-yl)glycyl]-5-prop-1-yn-1-ylpyrrolidine-2-carbonitrile [Madar 2006]; (2S,5R)-1-[[(cis-1-ethyl-4-hydroxycyclohexyl)amino]acetyl]-5-ethynylpyrrolidine-2-carbonitrile [Madar 2006]; (2S,5S)-1-[(cyclopentylamino)acetyl]-5-methylpyrrolidine-2-carbonitrile [Madar 2006]; 6-[4-([2-[(2R,5S)-2,5-dicyanopyrrolidin-1-yl]-2-oxoethyl]amino)-4-methylpiperidin-1-yl]pyridine-3-carboxylic acid [Madar 2006]; 6-[[4-([2-[(2S)-2-cyanopyrrolidin-1-yl]-2-oxoethyl]amino)cyclohexyl]oxy]nicotinonitrile [Madar 2006]; 6-[[4-([2-[(2S,5R)-2-cyano-5-ethynylpyrrolidin-1-yl]-2-oxoethyl]amino)cyclohexyl]oxy]pyridine-3-carbonitrile [Madar 2006]; (3R)-1-[6-[(3R,4R)-3-amino-4-(2,4,5-trifluorophenyl)piperidin-1-yl]pyrimidin-4-yl]pyrrolidin-3-ol [Pei 2007]; (3R,4R)-1-(6-phenylpyrimidin-4-yl)-4-(2,4,5-trifluorophenyl)piperidin-3-amine [Pei 2007]; (3R,4R)-1-(6-piperidin-1-ylpyrimidin-4-yl)-4-(2,4,5-trifluorophenyl)piperidin-3-amine [Pei 2007]; (3R,4R)-1-(6-pyrrolidin-1-ylpyrimidin-4-yl)-4-(2,4,5-trifluorophenyl)piperidin-3-amine [Pei 2007]; (3R,4R)-1-[4-[3-(methylsulfonyl)phenyl]-1,3,5-triazin-2-yl]-4-(2,4,5-trifluorophenyl)piperidin-3-amine [Pei 2007]; (3R,4R)-1-[6-(3,3-difluoropyrrolidin-1-yl)pyrimidin-4-yl]-4-(2,4,5-trifluorophenyl)piperidin-3-amine [Pei 2007]; (3R,4R)-1-[6-[2-(trifluoromethyl)-5,6-dihydroimidazo[1,2-a]pyrazin-7(8H)-yl]pyrimidin-4-yl]-4-(2,4,5-trifluorophenyl)piperidin-3-amine [Pei 2007]; (3R,4R)-1-[6-[3-(methylsulfonyl)phenyl]pyrimidin-4-yl]-4-(2,4,5-trifluorophenyl)piperidin-3-amine [Pei 2007]; (3R,4R)-3-amino-N-phenyl-4-(2,4,5-trifluorophenyl)piperidine-1-carboxamide [Pei 2007]; (4R,5R)-5-amino-1-(2-phenylethyl)-4-(2,4,5-trifluorophenyl)piperidin-2-one [Pei 2007]; (4R,5R)-5-amino-1-(2-pyridin-4-ylethyl)-4-(2,4,5-trifluorophenyl)piperidin-2-one [Pei 2007]; (4R,5R)-5-amino-1-(3-phenylpropyl)-4-(2,4,5-trifluorophenyl)piperidin-2-one [Pei 2007]; (4R,5R)-5-amino-1-(morpholin-4-ylmethyl)-4-(2,4,5-trifluorophenyl)piperidin-2-one [Pei 2007]; (4R,5R)-5-amino-1-benzyl-4-(2,4,5-trifluorophenyl)piperidin-2-one [Pei 2007]; (4R,5R)-5-amino-1-benzyl-4-(2-chlorophenyl)piperidin-2-one [Pei 2007]; (4R,5R)-5-amino-1-[(2S)-2-phenylpropyl]-4-(2,4,5-trifluorophenyl)piperidin-2-one [Pei 2007]
Inhibitors (-) in Homo sapiens: (4R,5R)-5-amino-1-[2-(1,3-benzodioxol-5-yl)ethyl]-4-(2,4,5-trifluorophenyl)piperidin-2-one [Pei 2007]; (4R,5R)-5-amino-1-[2-[3-(methylsulfonyl)phenyl]ethyl]-4-(2,4,5-trifluorophenyl)piperidin-2-one [Pei 2007, Pei 2008]; (4R,5R)-5-amino-1-[2-[4-(methylsulfonyl)phenyl]ethyl]-4-(2,4,5-trifluorophenyl)piperidin-2-one [Pei 2007]; (4R,5R)-5-amino-4-(2-chlorophenyl)-1-(cyclohexylmethyl)piperidin-2-one [Pei 2007]; (4R,5R)-5-amino-4-(2-chlorophenyl)-1-phenylpiperidin-2-one [Pei 2007]; 3-[2-[(4R,5R)-5-amino-2-oxo-4-(2,4,5-trifluorophenyl)piperidin-1-yl]ethyl]benzoic acid [Pei 2007]; 6-[(3R,4R)-3-amino-4-(2,4,5-trifluorophenyl)piperidin-1-yl]-N,N-diethylpyrimidin-4-amine [Pei 2007]; (2R)-1-[(2R)-2-(dihydroxyboranyl)pyrrolidin-1-yl]-1-oxopropan-2-aminium [Lai 2007]; (2S)-1-[(2R)-2-(dihydroxyboranyl)pyrrolidin-1-yl]-1-oxopropan-2-aminium [Lai 2007]; (3R)-1-[(1R)-1-(dihydroxyboranyl)ethyl]-2-oxopyrrolidin-3-aminium [Lai 2007]; (3S)-1-[(1R)-1-(dihydroxyboranyl)ethyl]-2-oxopyrrolidin-3-aminium [Lai 2007]; D-Val-L-boroPro [Lai 2007]; L-Val-L-boroPro [Lai 2007]; 8-(3-(R)-aminopiperidin-1-yl)-7-but-2-ynyl-3-methyl-1-(4-methyl-quinazolin-2-ylmethyl)-3,7-dihydropurine-2,6-dione (a highly potent, selective, long-acting, and orally bioavailable DPP-4 inhibitor for the treatment of type 2 diabetes. Potential for once-daily treatment of type 2 diabetics) [Eckhardt 2007]; (1S,2S)-1-(4'-fluorobiphenyl-4-yl)-3-[(3S)-3-fluoropyrrolidin-1-yl]-3-oxo-1-(1H-tetrazol-1-yl)propan-2-amine [Pissurlenkar 2007]; (2R)-1-(2,4-difluorophenyl)-4-oxo-4-(1,3-thiazolidin-3-yl)butan-2-amine [Pissurlenkar 2007]; (2R)-1-(2,5-difluorophenyl)-4-oxo-4-(1,3-thiazolidin-3-yl)butan-2-amine [Pissurlenkar 2007, Liang 2008]; (2R)-1-(2-fluorophenyl)-4-oxo-4-(1,3-thiazolidin-3-yl)butan-2-amine [Pissurlenkar 2007]; (2R)-1-(2-methylphenyl)-4-oxo-4-(1,3-thiazolidin-3-yl)butan-2-amine [Pissurlenkar 2007]; (2R)-1-(3,4-dichlorophenyl)-4-oxo-4-(1,3-thiazolidin-3-yl)butan-2-amine [Pissurlenkar 2007]; (2R)-1-(3,4-difluorophenyl)-4-oxo-4-(1,3-thiazolidin-3-yl)butan-2-amine [Pissurlenkar 2007]; (2R)-1-(3-fluorophenyl)-4-oxo-4-(1,3-thiazolidin-3-yl)butan-2-amine [Pissurlenkar 2007]; (2R)-1-(4-chlorophenyl)-4-oxo-4-(1,3-thiazolidin-3-yl)butan-2-amine [Pissurlenkar 2007]; (2R)-1-(4-fluorophenyl)-4-oxo-4-(1,3-thiazolidin-3-yl)butan-2-amine [Pissurlenkar 2007]; (2R)-1-(4-iodophenyl)-4-oxo-4-(1,3-thiazolidin-3-yl)butan-2-amine [Pissurlenkar 2007]; (2R)-1-(4-nitrophenyl)-4-oxo-4-(1,3-thiazolidin-3-yl)butan-2-amine [Pissurlenkar 2007]
Inhibitors (-) in Homo sapiens: (2R)-1-cyclohexyl-4-oxo-4-(1,3-thiazolidin-3-yl)butan-2-amine [Pissurlenkar 2007]; (2R)-4-oxo-1-phenyl-4-(1,3-thiazolidin-3-yl)butan-2-amine [Pissurlenkar 2007]; (2R)-4-oxo-1-pyridin-2-yl-4-(1,3-thiazolidin-3-yl)butan-2-amine [Pissurlenkar 2007]; (2R)-4-oxo-1-pyridin-3-yl-4-(1,3-thiazolidin-3-yl)butan-2-amine [Pissurlenkar 2007]; (2R)-4-oxo-1-pyridin-4-yl-4-(1,3-thiazolidin-3-yl)butan-2-amine [Pissurlenkar 2007]; (2R)-4-oxo-4-(1,3-thiazolidin-3-yl)-1-(3,4,5-trifluorophenyl)butan-2-amine [Pissurlenkar 2007]; (2R)-4-oxo-4-(1,3-thiazolidin-3-yl)-1-[2-(trifluoromethyl)phenyl]butan-2-amine [Pissurlenkar 2007]; (2R)-4-oxo-4-(1,3-thiazolidin-3-yl)-1-[3-(trifluoromethyl)phenyl]butan-2-amine [Pissurlenkar 2007]; (2R)-4-oxo-4-(1,3-thiazolidin-3-yl)-1-[4-(trifluoromethyl)phenyl]butan-2-amine [Pissurlenkar 2007]; (2R,3S)-2-(4'-fluorobiphenyl-4-yl)-4-[(3S)-3-fluoropyrrolidin-1-yl]-N1,N1-dimethyl-4-oxobutane-1,3-diamine [Pissurlenkar 2007]; (2S)-1-(3-furyl)-4-oxo-4-(1,3-thiazolidin-3-yl)butan-2-amine [Pissurlenkar 2007]; (2S)-1-cyclopentyl-4-oxo-4-(1,3-thiazolidin-3-yl)butan-2-amine [Pissurlenkar 2007]; (2S)-2-(4-[[(1-[(3S)-3-amino-4-[2,5-difluoro-4-(trifluoromethyl)phenyl]butanoyl]-L-prolyl)amino]methyl]phenoxy)-3-methylbutanoic acid [Pissurlenkar 2007]; (2S)-2-(4-[[(1-[(3S)-3-amino-4-[2-fluoro-4-(trifluoromethyl)phenyl]butanoyl]-L-prolyl)amino]methyl]phenoxy)-3-methylbutanoic acid [Pissurlenkar 2007]; (2S)-2-(4-[[(1-[(3S)-3-amino-4-[2-fluoro-5-(trifluoromethoxy)phenyl]butanoyl]-L-prolyl)amino]methyl]phenoxy)-3-methylbutanoic acid [Pissurlenkar 2007]; (2S)-2-(4-[[(1-[(3S)-3-amino-4-[2-fluoro-5-(trifluoromethyl)phenyl]butanoyl]-L-prolyl)amino]methyl]phenoxy)-3-methylbutanoic acid [Pissurlenkar 2007]; (2S)-2-(4-[[([(4R)-3-[(3R)-3-amino-4-(2,5-difluorophenyl)butanoyl]-1,3-thiazolidin-4-yl]carbonyl)amino]methyl]phenyl)-3-methylbutanoic acid [Pissurlenkar 2007]; (2S)-2-[2-[([1-[(2S)-2-amino-2-cyclohexylacetyl]-L-prolyl]amino)methyl]phenoxy]-3-methylbutanoic acid [Pissurlenkar 2007]; (2S)-2-[4-[([1-[(3R)-3-amino-4-(2-fluorophenyl)butanoyl]-L-prolyl]amino)methyl]phenoxy]-3-methylbutanoic acid [Pissurlenkar 2007]; (2S)-2-[4-[([1-[(3S)-3-amino-4-(2,5-difluorophenyl)butanoyl]-L-prolyl]amino)methyl]phenoxy]-3-methylbutanoic acid [Pissurlenkar 2007]; (2S)-2-[4-[([1-[(3S)-3-amino-4-(2-chloro-4-fluorophenyl)butanoyl]-L-prolyl]amino)methyl]phenoxy]-3-methylbutanoic acid [Pissurlenkar 2007]; (2S)-2-[4-[([1-[(3S)-3-amino-4-(2-fluorophenyl)butanoyl]-L-prolyl]amino)methyl]phenoxy]-3-methylbutanoic acid [Pissurlenkar 2007]
Inhibitors (-) in Homo sapiens: (2S)-2-[4-[([1-[(3S)-3-amino-4-(2-fluorophenyl)butanoyl]-L-prolyl]amino)methyl]phenoxy]propanoic acid [Pissurlenkar 2007]; (2S)-2-[4-[([1-[(3S)-3-amino-4-(3,4-difluorophenyl)butanoyl]-L-prolyl]amino)methyl]phenoxy]-3-methylbutanoic acid [Pissurlenkar 2007]; (2S)-2-[4-[([1-[(3S)-3-amino-4-(5-chloro-2-fluorophenyl)butanoyl]-L-prolyl]amino)methyl]phenoxy]-3-methylbutanoic acid [Pissurlenkar 2007]; (2S)-2-[4-[([1-[(3S)-3-amino-4-(5-fluoro-2-methylphenyl)butanoyl]-L-prolyl]amino)methyl]phenoxy]-3-methylbutanoic acid [Pissurlenkar 2007]; (2S)-2-[4-[([1-[(3S)-3-amino-4-(pentafluorophenyl)butanoyl]-L-prolyl]amino)methyl]phenoxy]-3-methylbutanoic acid [Pissurlenkar 2007]; (2S)-2-[4-[([1-[(3S)-3-amino-4-phenylbutanoyl]-L-prolyl]amino)methyl]phenoxy]-3-methylbutanoic acid [Pissurlenkar 2007]; (2S)-3-(4'-fluorobiphenyl-4-yl)-1-[(3S)-3-fluoropyrrolidin-1-yl]-1-oxopropan-2-amine [Pissurlenkar 2007]; (2S,3S)-1-[(3S)-3-fluoropyrrolidin-1-yl]-1-oxo-3-phenylbutan-2-amine [Pissurlenkar 2007]; (2S,3S)-1-[(3S)-3-fluoropyrrolidin-1-yl]-1-oxo-3-[2'-(trifluoromethyl)biphenyl-4-yl]butan-2-amine [Pissurlenkar 2007]; (2S,3S)-1-[(3S)-3-fluoropyrrolidin-1-yl]-1-oxo-3-[3'-(1H-1,2,4-triazol-3-yl)biphenyl-4-yl]butan-2-amine [Pissurlenkar 2007]; (2S,3S)-1-[(3S)-3-fluoropyrrolidin-1-yl]-1-oxo-3-[3'-(1H-tetrazol-1-yl)biphenyl-4-yl]butan-2-amine [Pissurlenkar 2007]; (2S,3S)-1-[(3S)-3-fluoropyrrolidin-1-yl]-1-oxo-3-[3'-(1H-tetrazol-5-yl)biphenyl-4-yl]butan-2-amine [Pissurlenkar 2007]; (2S,3S)-1-[(3S)-3-fluoropyrrolidin-1-yl]-1-oxo-3-[4'-(trifluoromethyl)biphenyl-4-yl]butan-2-amine [Pissurlenkar 2007]; (2S,3S)-1-[(3S)-3-fluoropyrrolidin-1-yl]-1-oxo-3-[4-(trifluoromethyl)phenyl]butan-2-amine [Pissurlenkar 2007]; (2S,3S)-1-[(3S)-3-fluoropyrrolidin-1-yl]-3-(2'-methoxybiphenyl-4-yl)-1-oxobutan-2-amine [Pissurlenkar 2007]; (2S,3S)-1-[(3S)-3-fluoropyrrolidin-1-yl]-3-(2'-methylbiphenyl-4-yl)-1-oxobutan-2-amine [Pissurlenkar 2007]; (2S,3S)-1-[(3S)-3-fluoropyrrolidin-1-yl]-3-(4'-methoxybiphenyl-4-yl)-1-oxobutan-2-amine [Pissurlenkar 2007]; (2S,3S)-1-[(3S)-3-fluoropyrrolidin-1-yl]-3-(4'-methylbiphenyl-4-yl)-1-oxobutan-2-amine [Pissurlenkar 2007]; (2S,3S)-1-[(3S)-3-fluoropyrrolidin-1-yl]-3-(4-methoxyphenyl)-1-oxobutan-2-amine [Pissurlenkar 2007]; (2S,3S)-1-[(3S)-3-fluoropyrrolidin-1-yl]-3-[3'-(1,3,4-oxadiazol-2-yl)biphenyl-4-yl]-1-oxobutan-2-amine [Pissurlenkar 2007]; (2S,3S)-1-[(3S)-3-fluoropyrrolidin-1-yl]-3-[3'-(methylsulfonyl)biphenyl-4-yl]-1-oxobutan-2-amine [Pissurlenkar 2007]
Inhibitors (-) in Homo sapiens: (2S,3S)-1-[(3S)-3-fluoropyrrolidin-1-yl]-3-[4'-(methylsulfonyl)biphenyl-4-yl]-1-oxobutan-2-amine [Pissurlenkar 2007]; (2S,3S)-1-[(3S)-3-fluoropyrrolidin-1-yl]-3-[4-(methylthio)phenyl]-1-oxobutan-2-amine [Pissurlenkar 2007]; (2S,3S)-1-[(3S)-3-fluoropyrrolidin-1-yl]-3-[4-fluoro-2-(trifluoromethyl)phenyl]-1-oxobutan-2-amine [Pissurlenkar 2007]; (2S,3S)-3-(2',4'-difluorobiphenyl-4-yl)-1-[(3S)-3-fluoropyrrolidin-1-yl]-1-oxobutan-2-amine [Pissurlenkar 2007]; (2S,3S)-3-(2',5'-difluorobiphenyl-4-yl)-1-[(3S)-3-fluoropyrrolidin-1-yl]-1-oxobutan-2-amine [Pissurlenkar 2007]; (2S,3S)-3-(2'-chlorobiphenyl-4-yl)-1-[(3S)-3-fluoropyrrolidin-1-yl]-1-oxobutan-2-amine [Pissurlenkar 2007]; (2S,3S)-3-(2'-fluorobiphenyl-4-yl)-1-[(3S)-3-fluoropyrrolidin-1-yl]-1-oxobutan-2-amine [Pissurlenkar 2007]; (2S,3S)-3-(2,4-difluorophenyl)-1-[(3S)-3-fluoropyrrolidin-1-yl]-1-oxobutan-2-amine [Pissurlenkar 2007]; (2S,3S)-3-(2-fluorobiphenyl-4-yl)-1-[(3S)-3-fluoropyrrolidin-1-yl]-1-oxobutan-2-amine [Pissurlenkar 2007]; (2S,3S)-3-(2-fluorophenyl)-1-[(3S)-3-fluoropyrrolidin-1-yl]-1-oxobutan-2-amine [Pissurlenkar 2007]; (2S,3S)-3-(3',4'-difluorobiphenyl-4-yl)-1-[(3S)-3-fluoropyrrolidin-1-yl]-1-oxobutan-2-amine [Pissurlenkar 2007]; (2S,3S)-3-(3',5'-difluorobiphenyl-4-yl)-1-[(3S)-3-fluoropyrrolidin-1-yl]-1-oxobutan-2-amine [Pissurlenkar 2007]; (2S,3S)-3-(3,4-difluorophenyl)-1-[(3S)-3-fluoropyrrolidin-1-yl]-1-oxobutan-2-amine [Pissurlenkar 2007]; (2S,3S)-3-(3,5-difluorophenyl)-1-[(3S)-3-fluoropyrrolidin-1-yl]-1-oxobutan-2-amine [Pissurlenkar 2007]; (2S,3S)-3-(3-chloro-4-fluorophenyl)-1-[(3S)-3-fluoropyrrolidin-1-yl]-1-oxobutan-2-amine [Pissurlenkar 2007]; (2S,3S)-3-(3-chlorophenyl)-1-[(3S)-3-fluoropyrrolidin-1-yl]-1-oxobutan-2-amine [Pissurlenkar 2007]; (2S,3S)-3-(3-fluorophenyl)-1-[(3S)-3-fluoropyrrolidin-1-yl]-1-oxobutan-2-amine [Pissurlenkar 2007]; (2S,3S)-3-(4'-fluorobiphenyl-4-yl)-1-[(3S)-3-fluoropyrrolidin-1-yl]-1,4-dioxo-4-pyrrolidin-1-ylbutan-2-amine [Pissurlenkar 2007]; (2S,3S)-3-(4'-fluorobiphenyl-4-yl)-1-[(3S)-3-fluoropyrrolidin-1-yl]-1-oxo-5-pyrrolidin-1-ylpentan-2-amine [Pissurlenkar 2007]; (2S,3S)-3-(4'-fluorobiphenyl-4-yl)-1-[(3S)-3-fluoropyrrolidin-1-yl]-1-oxobutan-2-amine [Pissurlenkar 2007, Pei 2008]; (2S,3S)-3-(4-bromophenyl)-1-[(3S)-3-fluoropyrrolidin-1-yl]-1-oxobutan-2-amine [Pissurlenkar 2007, Liang 2008]; (2S,3S)-3-(4-chloro-2-fluorophenyl)-1-[(3S)-3-fluoropyrrolidin-1-yl]-1-oxobutan-2-amine [Pissurlenkar 2007]; (2S,3S)-3-(4-fluorophenyl)-1-[(3S)-3-fluoropyrrolidin-1-yl]-1-oxobutan-2-amine [Pissurlenkar 2007]
Inhibitors (-) in Homo sapiens: (2S,3S)-3-amino-2-(2',4'-difluorobiphenyl-4-yl)-4-[(3S)-3-fluoropyrrolidin-1-yl]-N,N-dimethyl-4-oxobutanamide [Pissurlenkar 2007]; (2S,3S)-3-amino-2-(2',5'-difluorobiphenyl-4-yl)-4-[(3S)-3-fluoropyrrolidin-1-yl]-N,N-dimethyl-4-oxobutanamide [Pissurlenkar 2007]; (2S,3S)-3-amino-2-(3',4'-difluorobiphenyl-4-yl)-4-[(3S)-3-fluoropyrrolidin-1-yl]-N,N-dimethyl-4-oxobutanamide [Pissurlenkar 2007]; (2S,3S)-3-amino-2-(3'-ethynylbiphenyl-4-yl)-4-[(3S)-3-fluoropyrrolidin-1-yl]-N,N-dimethyl-4-oxobutanamide [Pissurlenkar 2007]; (2S,3S)-3-amino-2-(4'-fluorobiphenyl-4-yl)-4-[(3R)-3-fluoropyrrolidin-1-yl]-N,N-dimethyl-4-oxobutanamide [Pissurlenkar 2007]; (2S,3S)-3-amino-2-(4'-fluorobiphenyl-4-yl)-4-[(3S)-3-fluoropyrrolidin-1-yl]-4-oxobutan-1-ol [Pissurlenkar 2007]; (2S,3S)-3-amino-2-(4'-fluorobiphenyl-4-yl)-4-[(3S)-3-fluoropyrrolidin-1-yl]-4-oxobutanamide [Pissurlenkar 2007]; (2S,3S)-3-amino-2-(4'-fluorobiphenyl-4-yl)-4-[(3S)-3-fluoropyrrolidin-1-yl]-4-oxobutanoic acid [Pissurlenkar 2007]; (2S,3S)-3-amino-2-(4'-fluorobiphenyl-4-yl)-4-[(3S)-3-fluoropyrrolidin-1-yl]-N',N'-dimethyl-4-oxobutanehydrazide [Pissurlenkar 2007]; (2S,3S)-3-amino-2-(4'-fluorobiphenyl-4-yl)-4-[(3S)-3-fluoropyrrolidin-1-yl]-N,N-dimethyl-4-oxobutanamide [Pissurlenkar 2007]; (2S,3S)-3-amino-2-(4'-fluorobiphenyl-4-yl)-4-[(3S)-3-fluoropyrrolidin-1-yl]-N-(1-methylethyl)-4-oxobutanamide [Pissurlenkar 2007]; (2S,3S)-3-amino-2-(4'-fluorobiphenyl-4-yl)-4-[(3S)-3-fluoropyrrolidin-1-yl]-N-(2-hydroxyethyl)-4-oxobutanamide [Pissurlenkar 2007]; (2S,3S)-3-amino-2-(4'-fluorobiphenyl-4-yl)-4-[(3S)-3-fluoropyrrolidin-1-yl]-N-methoxy-N-methyl-4-oxobutanamide [Pissurlenkar 2007]; (2S,3S)-3-amino-2-(4'-fluorobiphenyl-4-yl)-4-[(3S)-3-fluoropyrrolidin-1-yl]-N-methyl-4-oxobutanamide [Pissurlenkar 2007]; (2S,3S)-3-amino-2-(4'-fluorobiphenyl-4-yl)-N,N-dimethyl-4-morpholin-4-yl-4-oxobutanamide [Pissurlenkar 2007]; (2S,3S)-3-amino-2-(4'-fluorobiphenyl-4-yl)-N,N-dimethyl-4-oxo-4-(1,3-thiazolidin-3-yl)butanamide [Pissurlenkar 2007]; (2S,3S)-3-amino-2-(4'-fluorobiphenyl-4-yl)-N,N-dimethyl-4-oxo-4-piperidin-1-ylbutanamide [Pissurlenkar 2007]; (2S,3S)-3-amino-2-(4'-fluorobiphenyl-4-yl)-N,N-dimethyl-4-oxo-4-pyrrolidin-1-ylbutanamide [Pissurlenkar 2007]; (2S,3S)-3-amino-4-(1,1-dioxido-1,3-thiazolidin-3-yl)-2-(4'-fluorobiphenyl-4-yl)-N,N-dimethyl-4-oxobutanamide [Pissurlenkar 2007]; (2S,3S)-3-amino-4-(3,3-difluoroazetidin-1-yl)-2-(4'-fluorobiphenyl-4-yl)-N,N-dimethyl-4-oxobutanamide [Pissurlenkar 2007]; (2S,3S)-3-amino-4-(3,3-difluoropyrrolidin-1-yl)-2-(4'-fluorobiphenyl-4-yl)-N,N-dimethyl-4-oxobutanamide [Pissurlenkar 2007]
Inhibitors (-) in Homo sapiens: (2S,3S)-3-amino-4-(3-fluoroazetidin-1-yl)-2-(4'-fluorobiphenyl-4-yl)-N,N-dimethyl-4-oxobutanamide [Pissurlenkar 2007]; (2S,3S)-3-amino-4-aziridin-1-yl-2-(4'-fluorobiphenyl-4-yl)-N,N-dimethyl-4-oxobutanamide [Pissurlenkar 2007]; (2S,3S)-3-amino-4-[(3S)-3-fluoropyrrolidin-1-yl]-N,N-dimethyl-2-[3'-(methylsulfonyl)biphenyl-4-yl]-4-oxobutanamide [Pissurlenkar 2007]; (2S,3S)-3-amino-4-[(3S)-3-fluoropyrrolidin-1-yl]-N,N-dimethyl-4-oxo-2-(4-pyridin-3-ylphenyl)butanamide [Pissurlenkar 2007]; (2S,3S)-3-amino-4-[(3S)-3-fluoropyrrolidin-1-yl]-N,N-dimethyl-4-oxo-2-(4-pyridin-4-ylphenyl)butanamide [Pissurlenkar 2007]; (2S,3S)-3-amino-4-[(3S)-3-fluoropyrrolidin-1-yl]-N,N-dimethyl-4-oxo-2-[3'-(2H-tetrazol-2-yl)biphenyl-4-yl]butanamide [Pissurlenkar 2007]; (2S,3S)-3-amino-N,N-diethyl-2-(4'-fluorobiphenyl-4-yl)-4-[(3S)-3-fluoropyrrolidin-1-yl]-4-oxobutanamide [Pissurlenkar 2007]; (2S,3S)-3-amino-N-(3,4-dihydro-2H-tetrazol-2-yl)-2-(4'-fluorobiphenyl-4-yl)-4-[(3S)-3-fluoropyrrolidin-1-yl]-4-oxobutanamide [Pissurlenkar 2007]; (2S,3S)-3-amino-N-cyclopropyl-2-(4'-fluorobiphenyl-4-yl)-4-[(3S)-3-fluoropyrrolidin-1-yl]-4-oxobutanamide [Pissurlenkar 2007]; (2S,3S)-3-amino-N-ethyl-2-(4'-fluorobiphenyl-4-yl)-4-[(3S)-3-fluoropyrrolidin-1-yl]-4-oxobutanamide [Pissurlenkar 2007]; (2S,3S)-3-amino-N-ethyl-2-(4'-fluorobiphenyl-4-yl)-4-[(3S)-3-fluoropyrrolidin-1-yl]-N-methyl-4-oxobutanamide [Pissurlenkar 2007]; (2S,3S)-3-biphenyl-4-yl-1-[(3S)-3-fluoropyrrolidin-1-yl]-1-oxobutan-2-amine [Pissurlenkar 2007]; (2S,3S)-3-[3'-(5-cyclopropyl-2,3-dihydro-1,2,4-oxadiazol-3-yl)biphenyl-4-yl]-1-[(3S)-3-fluoropyrrolidin-1-yl]-1-oxobutan-2-amine [Pissurlenkar 2007]; (2S,3S)-4-azetidin-1-yl-3-(4'-fluorobiphenyl-4-yl)-1-[(3S)-3-fluoropyrrolidin-1-yl]-1,4-dioxobutan-2-amine [Pissurlenkar 2007]; (3S)-1-oxo-5-phenyl-1-(1,3-thiazolidin-3-yl)pentan-3-amine [Pissurlenkar 2007]; (4-[[([(4R)-3-[(3R)-3-amino-4-(2-fluorophenyl)butanoyl]-1,3-thiazolidin-4-yl]carbonyl)amino]methyl]phenyl)acetic acid [Pissurlenkar 2007]; (4-[[([(4R)-3-[(3R)-3-amino-4-phenylbutanoyl]-1,3-thiazolidin-4-yl]carbonyl)amino]methyl]phenyl)acetic acid [Pissurlenkar 2007]; 1-[(3S)-3-amino-4-(2-fluorophenyl)butanoyl]-N-benzyl-L-prolinamide [Pissurlenkar 2007]; 1-[(3S)-3-amino-4-(2-fluorophenyl)butanoyl]-N-[4-(1H-1,2,3-triazol-4-yl)butyl]-L-prolinamide [Pissurlenkar 2007]; 1-[(3S)-3-amino-4-(2-fluorophenyl)butanoyl]-N-[4-(2,3-dihydro-1H-tetrazol-5-yl)butyl]-L-prolinamide [Pissurlenkar 2007]; 1-[(3S)-3-amino-4-(2-fluorophenyl)butanoyl]-N-[4-(trifluoromethyl)benzyl]-L-prolinamide [Pissurlenkar 2007]
Inhibitors (-) in Homo sapiens: 2-[(2R)-2-amino-4-oxo-4-(1,3-thiazolidin-3-yl)butyl]benzonitrile [Pissurlenkar 2007]; 3-(4'-[(1S,2S)-2-amino-3-[(3S)-3-fluoropyrrolidin-1-yl]-1-methyl-3-oxopropyl]biphenyl-3-yl)-1,2,4-oxadiazolidin-5-one [Pissurlenkar 2007]; 3-[(2R)-2-amino-4-oxo-4-(1,3-thiazolidin-3-yl)butyl]benzonitrile [Pissurlenkar 2007]; 4'-[(1S,2S)-2-amino-3-[(3S)-3-fluoropyrrolidin-1-yl]-1-methyl-3-oxopropyl]biphenyl-3-carboxamide [Pissurlenkar 2007, Liang 2008]; 4'-[(1S,2S)-2-amino-3-[(3S)-3-fluoropyrrolidin-1-yl]-1-methyl-3-oxopropyl]biphenyl-3-carboxylic acid [Pissurlenkar 2007]; 4'-[(1S,2S)-2-amino-3-[(3S)-3-fluoropyrrolidin-1-yl]-1-methyl-3-oxopropyl]biphenyl-3-sulfonamide [Pissurlenkar 2007]; 4'-[(1S,2S)-2-amino-3-[(3S)-3-fluoropyrrolidin-1-yl]-1-methyl-3-oxopropyl]biphenyl-4-carboxylic acid [Pissurlenkar 2007]; 4-(4'-[(1S,2S)-2-amino-3-[(3S)-3-fluoropyrrolidin-1-yl]-1-methyl-3-oxopropyl]biphenyl-3-yl)-1,3-dihydro-2H-imidazol-2-one [Pissurlenkar 2007]; 4-[(2R)-2-amino-4-oxo-4-(1,3-thiazolidin-3-yl)butyl]benzonitrile [Pissurlenkar 2007]; 4-[([1-[(2S)-2-amino-2-cyclohexylacetyl]-L-prolyl]amino)methyl]benzoic acid [Pissurlenkar 2007]; 5-(4'-[(1S,2S)-2-amino-3-[(3S)-3-fluoropyrrolidin-1-yl]-1-methyl-3-oxopropyl]biphenyl-4-yl)-1,2,4-triazolidin-3-one [Pissurlenkar 2007]; ethyl 4'-[(1S,2S)-2-amino-3-[(3S)-3-fluoropyrrolidin-1-yl]-1-methyl-3-oxopropyl]biphenyl-3-carboxylate [Pissurlenkar 2007]; ethyl 4'-[(1S,2S)-2-amino-3-[(3S)-3-fluoropyrrolidin-1-yl]-1-methyl-3-oxopropyl]biphenyl-4-carboxylate [Pissurlenkar 2007]; methyl (2S,3S)-3-amino-2-(4'-fluorobiphenyl-4-yl)-4-[(3S)-3-fluoropyrrolidin-1-yl]-4-oxobutanoate [Pissurlenkar 2007]; methyl (4-[[([(4R)-3-[(3R)-3-amino-4-(2-fluorophenyl)butanoyl]-1,3-thiazolidin-4-yl]carbonyl)amino]methyl]phenyl)acetate [Pissurlenkar 2007]; methyl 4-[(1S,2S)-2-amino-3-[(3S)-3-fluoropyrrolidin-1-yl]-1-methyl-3-oxopropyl]benzenesulfinate [Pissurlenkar 2007]; methyl 4-[([1-[(3S)-3-amino-4-(2-fluorophenyl)butanoyl]-L-prolyl]amino)methyl]benzoate [Pissurlenkar 2007]; 3D-QSAR analysis of several DPP-IV inhibitors, which are aligned by the receptor-based technique [Pissurlenkar 2007]; N-(4'-[(1S,2S)-2-amino-3-[(3S)-3-fluoropyrrolidin-1-yl]-1-methyl-3-oxopropyl]biphenyl-3-yl)-1,1,1-trifluoromethanesulfonamide [Pissurlenkar 2007]; N-(4'-[(1S,2S)-2-amino-3-[(3S)-3-fluoropyrrolidin-1-yl]-1-methyl-3-oxopropyl]biphenyl-3-yl)methanesulfonamide [Pissurlenkar 2007]; N-(4'-[(1S,2S)-2-amino-3-[(3S)-3-fluoropyrrolidin-1-yl]-1-methyl-3-oxopropyl]biphenyl-4-yl)methanesulfonamide [Pissurlenkar 2007]
Inhibitors (-) in Homo sapiens: [2-[([1-[(2S)-2-amino-2-cyclohexylacetyl]-L-prolyl]amino)methyl]phenyl]acetic acid [Pissurlenkar 2007]; [2-[([1-[(3S)-3-amino-4-phenylbutanoyl]-L-prolyl]amino)methyl]phenyl]acetic acid [Pissurlenkar 2007]; [3-[([1-[(2S)-2-amino-2-cyclohexylacetyl]-L-prolyl]amino)methyl]phenyl]acetic acid [Pissurlenkar 2007]; [3-[([1-[(3S)-3-amino-4-phenylbutanoyl]-L-prolyl]amino)methyl]phenyl]acetic acid [Pissurlenkar 2007]; [4-[([1-[(3S)-3-amino-4-(2-fluorophenyl)butanoyl]-L-prolyl]amino)methyl]phenoxy]acetic acid [Pissurlenkar 2007]; [4-[([1-[(3S)-3-amino-4-(2-fluorophenyl)butanoyl]-L-prolyl]amino)methyl]phenyl]acetic acid [Pissurlenkar 2007]; [4-[([1-[(3S)-3-amino-4-(3,4-difluorophenyl)butanoyl]-L-prolyl]amino)methyl]phenyl]acetic acid [Pissurlenkar 2007]; [4-[([1-[(3S)-3-amino-4-phenylbutanoyl]-L-prolyl]amino)methyl]phenyl]acetic acid [Pissurlenkar 2007]; 3D-QSAR studies on fluoropyrrolidine amide dipeptidyl peptidase IV inhibitors by comparative molecular field analysis and comparative molecular similarity analysis [Zeng 2007]; 7-but-2-ynyl-9-(6-methoxy-pyridin-3-yl)-6-piperazin-1-yl-7,9-dihydro-purin-8-one (a competitive and selective inhibitor of dipeptidyl peptidase IV with an antihyperglycemic activity) [Yamazaki 2006]; 7-but-2-ynyl-9-(6-methoxy-pyridin-3-yl)-6-piperazin-1-yl-7,9-dihydro-purin-8-one trifluoroacetate [Yamazaki 2006]; sitagliptin (inhibitor for the treatment of type 2 diabetes, is excreted into the urine via active tubular secretion and glomerular filtration in humans. Sitagliptin is transported by human organic anion transporter hOAT3, organic anion transporting polypeptide OATP4C1, and multidrug resistance (MDR) P-glycoprotein, but not by human organic cation transporter 2 hOCT2, hOAT1, oligopeptide transporter hPEPT1, OATP2B1, and the multidrug resistance proteins MRP2 and MRP4) [Chu 2007]; glypican-3 (Simpson-Golabi-Behmel syndrome is an X-linked condition shown to be the result of deletions of the glypican-3 gene. Glypican-3, binds to and inhibits the dipeptidyl peptidase activity of CD26. Inhibition of CD26 reduces the rate of cell proliferation. A number of physical findings observed in SGBS patients may be a consequence of a direct interaction of GPC3 with CD26) [Davoodi 2007]; saxagliptin (highly potent and selective inhibitor of DPP-IV) [Moore 2008]; sitagliptin (selective inhibitor of DPP-IV, over 80% inhibition of DPP-IV with a single oral dose of 50 mg) [Moore 2008]; vildagliptin (highly potent and stable selective inhibitor of DPP-IV, over 90% inhibition of DPP-IV with a single oral dose of 100 mg) [Moore 2008]

References:
[Jun 2008] Jun, M.A.; Park, W.S.; Kang, S.K.; Kim, K.Y.; Kim, K.R.; Rhee, S.D.; Bae, M.A.; Kang, N.S.; Sohn, S.K.; Kim, S.G.; Lee, J.O.; Lee, D.H.; Cheon, H.G.; Kim, S.S.; Ahn, J.H. Synthesis and biological evaluation of pyrazoline analogues with beta-amino acyl group as dipeptidyl peptidase IV inhibitors (2008), Eur. J. Med. Chem., 43, 1889-1902.
[Yasuda 2006] Yasuda, N.; Nagakura, T.; Inoue, T.; Yamazaki, K.; Katsutani, N.; Takenaka, O.; Clark, R.; Matsuura, F.; Emori, E.; Yoshikawa, S.; Kira, K.; Ikuta, H.; Okada, T.; Saeki, T.; Asano, O.; Tanaka, I. E3024, 3-but-2-ynyl-5-methyl-2-piperazin-1-yl-3,5-dihydro-4H-imidazo[4,5-d]pyridazin-4-one tosylate, is a novel, selective and competitive dipeptidyl peptidase-IV inhibitor (2006), Eur. J. Pharmacol., 548, 181-187.
[Duffy 2007b] Duffy, N.A.; Green, B.D.; Irwin, N.; Gault, V.A.; McKillop, A.M.; OHarte, F.P.; Flatt, P.R. Effects of antidiabetic drugs on dipeptidyl peptidase IV activity: nateglinide is an inhibitor of DPP IV and augments the antidiabetic activity of glucagon-like peptide-1 (2007), Eur. J. Pharmacol., 568, 278-286.
[Deacon 2007] Deacon, C.F. Dipeptidyl peptidase 4 inhibition with sitagliptin: a new therapy for type 2 diabetes (2007), Expert Opin. Investig. Drugs, 16, 533-545.
[McIntosh 2008] McIntosh, C.H. Dipeptidyl peptidase IV inhibitors and diabetes therapy (2008), Front. Biosci., 13, 1753-1773.
[Pratley 2006] Pratley, R.E.; Jauffret-Kamel, S.; Galbreath, E.; Holmes, D. Twelve-week monotherapy with the DPP-4 inhibitor vildagliptin improves glycemic control in subjects with type 2 diabetes (2006), Horm. Metab. Res., 38, 423-428.
[Hinnen 2006] Hinnen, D.; Nielsen, L.L.; Waninger, A.; Kushner, P. Incretin mimetics and DPP-IV inhibitors: new paradigms for the treatment of type 2 diabetes (2006), J. Am. Board. Fam. Med., 19, 612-620.
[Balas 2007] Balas, B.; Baig, M.R.; Watson, C.; Dunning, B.E.; Ligueros-Saylan, M.; Wang, Y.; He, Y.L.; Darland, C.; Holst, J.J.; Deacon, C.F.; Cusi, K.; Mari, A.; Foley, J.E.; DeFronzo, R.A. The dipeptidyl peptidase IV inhibitor vildagliptin suppresses endogenous glucose production and enhances islet function after single-dose administration in type 2 diabetic patients (2007), J. Clin. Endocrinol. Metab., 92, 1249-1255.
[Mistry 2007] Mistry, G.C.; Bergman, A.J.; Luo, W.L.; Cilissen, C.; Haazen, W.; Davies, M.J.; Gottesdiener, K.M.; Wagner, J.A.; Herman, G.A. Multiple-dose administration of sitagliptin, a dipeptidyl peptidase-4 inhibitor, does not alter the single-dose pharmacokinetics of rosiglitazone in healthy subjects (2007), J. Clin. Pharmacol., 47, 159-164.
[Crepaldi 2007] Crepaldi, G.; Carruba, M.; Comaschi, M.; Del Prato, S.; Frajese, G.; Paolisso, G. Dipeptidyl peptidase 4 (DPP-4) inhibitors and their role in type 2 diabetes anagement (2007), J. Endocrinol. Invest., 30, 610-614.
[Thielitz 2007] Thielitz, A.; Reinhold, D.; Vetter, R.; Bank, U.; Helmuth, M.; Hartig, R.; Wrenger, S.; Wiswedel, I.; Lendeckel, U.; Kaehne, T.; Neubert, K.; Faust, J.; Zouboulis, C.C.; Ansorge, S.; Gollnick, H. Inhibitors of dipeptidyl peptidase IV and aminopeptidase N target major pathogenetic steps in acne initiation (2007), J. Invest. Dermatol., 127, 1042-1051.
[Tsu 2006] Tsu, H.; Chen, X.; Chen, C.T.; Lee, S.J.; Chang, C.N.; Kao, K.H.; Coumar, M.S.; Yeh, Y.T.; Chien, C.H.; Wang, H.S.; Lin, K.T.; Chang, Y.Y.; Wu, S.H.; Chen, Y.S.; Lu, I.L.; Wu, S.Y.; Tsai, T.Y.; Chen, W.C.; Hsieh, H.P.; Chao, Y.S.; Jiaang, W.T. 2-[3-[2-[(2S)-2-Cyano-1-pyrrolidinyl]-2-oxoethylamino]-3-methyl-1-oxobutyl]-1,2,3,4-tetrahydroisoquinoline: a potent, selective, and orally bioavailable dipeptide-derived inhibitor of dipeptidyl peptidase IV (2006), J. Med. Chem., 49, 373-380.
[Madar 2006] Madar, D.J.; Kopecka, H.; Pireh, D.; Yong, H.; Pei, Z.; Li, X.; Wiedeman, P.E.; Djuric, S.W.; Von Geldern, T.W.; Fickes, M.G.; Bhagavatula, L.; McDermott, T.; Wittenberger, S.; Richards, S.J.; Longenecker, K.L.; Stewart, K.D.; Lubben, T.H.; Ballaron, S.J.; Stashko, M.A.; Long, M.A.; Wells, H.; Zinker, B.A. Discovery of (2-(4-((2-(2S,5R)-2-cyano-5-ethynyl-1-pyrrolidinyl)-2-oxoethyl)amino)-4-methyl-1-piperidinyl)-4-pyridinecarboxylic acid (ABT-279): a very potent, selective, effective, and well-tolerated inhibitor of dipeptidyl peptidase-IV, useful for the treatment of diabetes (2006), J. Med. Chem., 49, 6416-6420.
[Pei 2007] Pei, Z.; Li, X.; von Geldern, T.W.; Longenecker, K.; Pireh, D.; Stewart, K.D.; Backes, B.J.; Lai, C.; Lubben, T.H.; Ballaron, S.J.; Beno, D.W.; Kempf-Grote, A.J.; Sham, H.L.; Trevillyan, J.M. Discovery and structure-activity relationships of piperidinone- and piperidine-constrained phenethylamines as novel, potent, and selective dipeptidyl peptidase IV inhibitors (2007), J. Med. Chem., 50, 1983-1987.
[Lai 2007] Lai, J.H.; Wu, W.; Zhou, Y.; Maw, H.H.; Liu, Y.; Milo, L.J.; Poplawski, S.E.; Henry, G.D.; Sudmeier, J.L.; Sanford, D.G.; Bachovchin, W.W. Synthesis and characterization of constrained peptidomimetic dipeptidyl peptidase IV inhibitors: amino-lactam boroalanines (2007), J. Med. Chem., 50, 2391-2398.
[Eckhardt 2007] Eckhardt, M.; Langkopf, E.; Mark, M.; Tadayyon, M.; Thomas, L.; Nar, H.; Pfrengle, W.; Guth, B.; Lotz, R.; Sieger, P.; Fuchs, H.; Himmelsbach, F. 8-(3-(R)-aminopiperidin-1-yl)-7-but-2-ynyl-3-methyl-1-(4-methyl-quinazolin-2-ylmethyl)-3,7-dihydropurine-2,6-dione (BI 1356), a highly potent, selective, long-acting, and orally bioavailable DPP-4 inhibitor for the treatment of type 2 diabetes (2007), J. Med. Chem., 50, 6450-6453.
[Pissurlenkar 2007] Pissurlenkar, R.R.; Shaikh, M.S.; Coutinho, E.C. 3D-QSAR studies of dipeptidyl peptidase IV inhibitors using a docking based alignment (2007), J. Mol. Model., 13, 1047-1071.
[Zeng 2007] Zeng, J.; Liu, G.; Tang, Y.; Jiang, H. 3D-QSAR studies on fluoropyrrolidine amides as dipeptidyl peptidase IV inhibitors by CoMFA and CoMSIA (2007), J. Mol. Model., 13, 993-1000.
[Yamazaki 2006] Yamazaki, K.; Yasuda, N.; Inoue, T.; Nagakura, T.; Kira, K.; Shinoda, M.; Saeki, T.; Tanaka, I. 7-But-2-ynyl-9-(6-methoxy-pyridin-3-yl)-6-piperazin-1-yl-7,9-dihydro-purin-8-one is a novel competitive and selective inhibitor of dipeptidyl peptidase IV with an antihyperglycemic activity (2006), J. Pharmacol. Exp. Ther., 319, 1253-1257.
[Chu 2007] Chu, X.Y.; Bleasby, K.; Yabut, J.; Cai, X.; Chan, G.H.; Hafey, M.J.; Xu, S.; Bergman, A.J.; Braun, M.P.; Dean, D.C.; Evers, R. Transport of the dipeptidyl peptidase-4 inhibitor sitagliptin by human organic anion transporter 3, organic anion transporting polypeptide 4C1, and multidrug resistance P-glycoprotein (2007), J. Pharmacol. Exp. Ther., 321, 673-683.
[Davoodi 2007] Davoodi, J.; Kelly, J.; Gendron, N.H.; MacKenzie, A.E. The Simpson-Golabi-Behmel syndrome causative glypican-3, binds to and inhibits the dipeptidyl peptidase activity of CD26 (2007), Proteomics, 7, 2300-2310.
[Moore 2008] Moore, K.B.; Saudek, C.D. Therapeutic potential of dipeptidyl peptidase-IV inhibitors in patients with diabetes mellitus (2008), Am. J. Ther., 15, 484-491.
[Liang 2008] Liang, G.B.; Qian, X.; Biftu, T.; Singh, S.; Gao, Y.D.; Scapin, G.; Patel, S.; Leiting, B.; Patel, R.; Wu, J.; Zhang, X.; Thornberry, N.A.; Weber, A.E. Discovery of new binding elements in DPP-4 inhibition and their applications in novel DPP-4 inhibitor design (2008), Bioorg. Med. Chem. Lett., 18, 3706-3710.
[Gupta 2009a] Gupta, R.; Walunj, S.S.; Tokala, R.K.; Parsa, K.V.; Singh, S.K.; Pal, M. Emerging drug candidates of dipeptidyl peptidase IV (DPP IV) inhibitor class for the treatment of type 2 diabetes (2009), Curr. Drug Targets, 10, 71-87.
[Pei 2008] Pei, Z. From the bench to the bedside: dipeptidyl peptidase IV inhibitors, a new class of oral antihyperglycemic agents (2008), Curr. Opin. Drug Discov. Devel., 11, 512-532.
[Gwaltney 2008] Gwaltney, S.L. Medicinal chemistry approaches to the inhibition of dipeptidyl peptidase IV (2008), Curr. Top. Med. Chem., 8, 1545-1552.
[Gallwitz 2008] Gallwitz, B. Saxagliptin, a dipeptidyl peptidase IV inhibitor for the treatment of type 2 diabetes (2008), IDrugs, 11, 906-917.
[Thomas 2008] Thomas, L.; Eckhardt, M.; Langkopf, E.; Tadayyon, M.; Himmelsbach, F.; Mark, M. (R)-8-(3-amino-piperidin-1-yl)-7-but-2-ynyl-3-methyl-1-(4-methyl-quinazolin-2-ylmethyl)-3,7-dihydro-purine-2,6-dione (BI 1356), a novel xanthine-based dipeptidyl peptidase 4 inhibitor, has a superior potency and longer duration of action compared with oth (2008), J. Pharmacol. Exp. Ther., 325, 175-182.
[Nordhoff 2009b] Nordhoff, S.; Lopez-Canet, M.; Hoffmann-Enger, B.; Bulat, S.; Cerezo-Galvez, S.; Hill, O.; Rosenbaum, C.; Rummey, C.; Thiemann, M.; Matassa, V.G.; Edwards, P.J.; Feurer, A. From lead to preclinical candidate: optimization of beta-homophenylalanine based inhibitors of dipeptidyl peptidase IV (2009), Bioorg. Med. Chem. Lett., 19, 4818-4823.